Organism: Enterobacteriales
Source: RegPrecise 3
Regulator type: Transcription factor
Regulation mode: repressor
Genomes: Salmonella typhimurium LT2 (2 genes); Klebsiella pneumoniae subsp. pneumoniae MGH 78578 (10 genes); Citrobacter koseri ATCC BAA-895 (2 genes); Serratia proteamaculans 568 (7 genes); Enterobacter sp. 638 (9 genes); Escherichia coli str. K-12 substr. MG1655 (10 genes); Erwinia amylovora ATCC 49946 (2 genes)
Most common sites: ATTTGACCATTTGGTCCACT, AGTGGACTGGATGGTCAAAA, TTTTGACCATCCAGTCCACT, TTTTGACCATCTGGTCCACT, TTTTGACCAAATGGTCCACT, AACAGACCATTTGGTCAAAA

Regulated gene orthologs, most conserved first:
- carA (Carbamoyl-phosphate synthase small chain (EC 6.3.5.5)): 6 of 7 genomes (STM0066, KPN_00040, CKO_03351, Ent638_0591, b0032, EAM_0660)
- carB (Carbamoyl-phosphate synthase large chain (EC 6.3.5.5)): 6 of 7 genomes (STM0067, KPN_00041, CKO_03350, Ent638_0592, b0033, EAM_0661)
- rutA (Pyrimidine oxygenase): 4 of 7 genomes (KPN_01038, Spro_1823, Ent638_1525, b1012)
- rutB (Peroxyureidoacrylate / ureidoacrylate amido hydrolase): 4 of 7 genomes (KPN_01037, Spro_1822, Ent638_1524, b1011)
- rutC (Aminoacrylate peracid reductase): 4 of 7 genomes (KPN_01036, Spro_1821, Ent638_1523, b1010)
- rutD (Aminoacrylate hydrolase): 4 of 7 genomes (KPN_01035, Spro_1820, Ent638_1522, b1009)
- rutF (Flavin reductase): 4 of 7 genomes (KPN_01033, Spro_1819, Ent638_1520, b1007)
- rutG (Uracil permease): 4 of 7 genomes (KPN_01032, Spro_1818, Ent638_1519, b1006)
- rutR (Transcriptional regulator RutR of pyrimidine catabolism, TetR family): 3 of 7 genomes (KPN_01039, Spro_1824, b1013)
- rutE (3-hydroxy propionic acid dehydrogenase): 3 of 7 genomes (KPN_01034, Ent638_1521, b1008)

Regulog: RutR - Enterobacteriales
Biological process: Pyrimidine utilization
Effector: Uracil
Regulator family: TetR
